MNXR191401: coenzyme F420:ferredoxin oxidoreductase

Reaction: coenzyme gamma-F420-2 (MNXM1364225) + 2 a reduced ferredoxin [iron-sulfur] cluster (MNXM169) = Reduced coenzyme F420 (MNXM1370085) + 2 an oxidized ferredoxin [iron-sulfur] cluster (MNXM178) + 2 H(+) (MNXM1)
Mass and charge balanced.
EC numbers: 1.5.7.2 (coenzyme F420 oxidoreductase (ferredoxin))

The same reaction in each source database:
- ModelSEED rxn40355 (coenzyme F420:ferredoxin oxidoreductase): Reduced coenzyme F420 + 2 Oxidizedferredoxin = 3 H+ + Coenzyme F420 + 2 Reducedferredoxin
